Regulon: SmoR regulon
Organism: Paracoccus denitrificans PD1222
Source: RegPrecise 3
Regulator type: Transcription factor
Size: 12 genes in 3 operons
Method: comparative genomics reconstruction; positions are relative to the first gene's start codon
Biological process: Sorbitol utilization; Mannitol utilization
Effector: Sorbitol
Regulator family: LacI
Regulator locus tag: Pden_4846
Regulog: SmoR - Rhodobacterales

Regulated operons:
Operon smoR
  Site: GTCTTTACGCGAGACAATAT at -54 (score 4.6)
  smoR (Pden_4846): Transcriptional regulator for sorbitol and mannitol utilization, LacI family
Operon Pden_4851-Pden_4850-Pden_4849-scrK-pfkZ
  Site: AATTTGACACGCGTAAAATA at -122 (score 5.4)
  Pden_4851: Putative sugar polyol ABC transporter, substrate-binding component
  Pden_4850: Putative sugar polyol ABC transporter, ATP-binding protein
  Pden_4849: Putative sugar polyol ABC transporter, permease components
  scrK (Pden_4848): Fructokinase (EC 2.7.1.4)
  pfkZ (Pden_4847): 6-phosphofructokinase (EC 2.7.1.11), PF08013 family
Operon smoE-smoF-smoG-smoK-smoS-smoD
  Site: AATTTTTCGCGCGTAAAAAT at -87 (score 5.8)
  smoE (Pden_4845): Various polyols ABC transporter, substrate-binding protein
  smoF (Pden_4844): Various polyols ABC transporter, inner membrane component 1
  smoG (Pden_4843): ABC sorbitol/mannitol transporter, inner membrane component 2
  smoK (Pden_4842): Various polyols ABC transporter, ATP-binding component
  smoS (Pden_4841): Sorbitol dehydrogenase (EC 1.1.1.14)
  smoD (Pden_4840): Putative mannitol dehydrogenase (EC 1.1.1.67), similar to arabinitol dehydrogenase
